A lipid-related gene of Macaca mulatta (LIPID MAPS Proteome Database).

Together, these records describe Cdc42se1, CDC42 small effector 1 (Macaca mulatta).